PEX13 (peroxisomal biogenesis factor 13)
Signalling relations curated in SPIKE. Organism: Homo sapiens.

- Interacts with: PEX14 [PMID 12096124]; PEX19 (Y2H) [PMID 17145710]